2',4',6'-trihydroxyacetophenone (cpd35422) in ModelSEED biochemistry

formula C8H8O4, charge 0, mass 168.149; SMILES CC(=O)c1c(O)cc(O)cc1O; InChIKey XLEYFDVVXLMULC-UHFFFAOYSA-N

Synonyms: 1-(2,4,6-trihydroxyphenyl)ethanone; 2,4,6-trihydroxyacetophenone; 2-acetylphloroglucinol; THAP; acetophloroglucine; acetylphloroglucinol; monoacetylphloroglucinol; phloracetophenone

MetaCyc CPD-19213; ChEBI 64344

Formed in:
- H2O + 2,4-diacetylphloroglucinol => Acetate + H+ + 2',4',6'-trihydroxyacetophenone (rxn42251, EC 3.7.1.n)
- Acetyl-CoA + 3 H+ + 3 Malonyl-CoA => 4 CoA + 3 CO2 + 2',4',6'-trihydroxyacetophenone (rxn55391)
Consumed in:
- 2 2',4',6'-trihydroxyacetophenone <=> Phloroglucinol + 2,4-diacetylphloroglucinol (rxn47989, EC 2.3.1.272)